Panose
KEGG compound C00713

[Properties]
* Formula: C18H32O16
* Exact mass: 504.1690
* Mol weight: 504.44

[Cross-references]
* CAS: 33401-87-5
* PubChem: 3979
* ChEBI: 7912
* NIKKAJI: J208.896G
